Organism: Homo sapiens
Source: UniProt tissue, tissue

Members (69):
- ACOT7L, APOO, ATL1, ATP13A4, B3GALNT2, B3GAT3, CADPS2, CDC42BPB, CDYL, CLOCK, COASY, CRY2, CSNK1D, CSNK1E, CTSO, DAAM1, DLEC1, E2F6, EHMT2, ERH, FKBP6, FXR1, FXR2, GCLM, HECA, IGHMBP2, IRAK1, KDM5C, KDSR, KIF1C, KIN, MAP3K20, MAP4K3, MAP4K5, MAPKAPK2, MED15, MEF2A, MKNK2, MTIF2, MYCBP2, NFKBIB, NR2C2AP, PCBP2, PDCL3, PECAM1, PICALM, PNPLA4, PPP2R2A, PRDM15, RAB36
- RHOU, RRAS2, SLC1A4, TCEAL1, TDH, TGFBR1, TIMELESS, TLE1, TLE2, TLE4, TLK1, TNIP2, TRAPPC10, TTC3, UGCG, USP3, VDAC2, VTI1B, ZNF415

Category: All tissues examined